Partington syndrome
KEGG disease H01920
Category: Nervous system disease

Partington syndrome, also known as Partington X-linked mental retardation syndrome (PRTS), is characterized by moderate to severe mental retardation, dysarthria, facial muscle weakness, severe dysdiadochokinesis, slow dystonic movements, and mild spasticity of the hands. The symptoms are extrapyramidal and without cerebellar involvement. ARX gene mutations were reported in various forms of X-linked mental retardation, including Partington syndrome. ARX is considered to have an important role in neuronal proliferation, interneuronal migration and differentiation in the embryonic brain, and also in the differentiation of the testis. Expansion of polyalanine tracts, missense mutation outside the homeodomain and deletions of exon 5 cause non-malformation syndromes such as Partington syndrome.

## Genes
  ARX (aristaless related homeobox)

## Parent group
  X-linked syndromic intellectual developmental disorder

## Classification
  Human diseases in ICD-11 classification > 20 Developmental anomalies > LD90  Conditions with disorders of intellectual development as a relevant clinical feature

## Comment
  See also H00658 Syndromic X-linked mental retardation.

## Cross-references
  ICD-11: LD90.Y
  MeSH: C536300
  OMIM: 309510

## References
  Shinozaki Y et al. Expansion of the first polyalanine tract of the ARX gene in a boy presenting with generalized dystonia in the absence of infantile spasms. Brain Dev 31:469-72 (2009) doi:10.1016/j.braindev.2008.08.006
  Frints SG et al. Re-evaluation of MRX36 family after discovery of an ARX gene mutation reveals mild neurological features of Partington syndrome. Am J Med Genet 112:427-8 (2002) doi:10.1002/ajmg.10628
